Relations of Homo sapiens glycerol in Recon X, through Pathway Commons
These relations were computed from reaction records, so a cited paper may support only one of the underlying steps.

glycerol is produced from 2-arachidonoylglycerol [PMID 7295321, 11470505, 11585048, 12023533, 16116451, 18096503]; 3-O-beta-D-galactopyranosyl-sn-glycerol [PMID 3569296]; D-glyceraldehyde [PMID 6753936, 6815419, 8916913, 9693960, 11716357]; prostaglandin E2 1-glyceryl ester [PMID 11447235].
glycerol is used to produce 2-arachidonoylglycerol [PMID 11585048, 12023533]; 3-O-beta-D-galactopyranosyl-sn-glycerol [PMID 3569296]; D-glyceraldehyde [PMID 6753936, 6815419, 8916913, 9693960, 11716357]; prostaglandin E2 1-glyceryl ester [PMID 11447235]; sn-glycerol 3-phosphate(2-) [PMID 7987308, 15845384].
glycerol reacts with D-galactopyranose [PMID 3569296]; arachidonate [PMID 11585048, 12023533]; prostaglandin E2(1-) [PMID 11447235].